Signaling by WNT in cancer (SBML model, repository LucaSforza/sbml2sim)

Organism: Homo sapiens
Publication: PMID 6318122, PMID 22438566, PMID 7749328, PMID 17143297, PMID 10733430, PMID 11375957, PMID 10700176, PMID 17510365, PMID 18311776
Annotated as: Reactome R-HSA-4791275

The WNT signaling pathway has been linked with cancer ever since the identification of the first WNT as a gene activated by integration of mouse mammary tumor virus proviral DNA in virally-induced breast tumors (Nusse et al, 1984). The most well known example of aberrant WNT signaling in cancer is in colorectal cancer, where an activating mutation in a WNT pathway component is seen in 90% of sporadic cases. Inappropriate WNT pathway activation has also been implicated in most other solid human cancers but is not always associated with mutations in WNT pathway components (reviewed in Polakis, 2012).Both tumor suppressors and oncogenes have been identified in the so-called canonical WNT pathway, which regulates WNT-dependent transcription by promoting the degradation of beta-catenin in the absence of ligand (reviewed in Polakis, 2012). Loss-of-function mutations in the destruction complex components APC, Axin and AMER1 and gain-of-function mutations in beta-catenin itself cause constitutive signaling and are found in cancers of the intestine, kidney, liver and stomach, among others (Polakis, 1995; Segiditsas and Tomlinson, 2006; Peifer and Polakis, 2000; Laurent-Puig et al, 2001; Liu et al, 2000; Satoh et al, 2000; Major et al, 2007; Ruteshouser et al, 2008). WNTs and WNT pathway components are also frequently over- or under-expressed in various cancers, and these changes are correlated with epigenetic regulation of promoter activity. In some contexts, both the canonical and non-canonical WNT signaling, which governs processes such as cell polarity and morphogenesis, may also contribute to tumor formation by promoting cell migration, invasiveness and metastasis.

Compartments: endoplasmic reticulum membrane GO:0005789; endoplasmic reticulum lumen GO:0005788; cytosol GO:0005829; plasma membrane GO:0005886; nucleoplasm GO:0005654; extracellular region GO:0005576

Species
- PORCN [endoplasmic reticulum membrane] [endoplasmic reticulum membrane]: symbol species_3238209; UniProt Q9H237 PORCN; Reactome R-HSA-3238209. Derived from a Reactome EntityWithAccessionedSequence. This is a protein
- LGK974 [endoplasmic reticulum lumen] [endoplasmic reticulum lumen]: symbol species_5340556; Reactome R-ALL-5340556. Derived from a Reactome ChemicalDrug. A drug
- truncated AMER1 mutants [cytosol] [cytosol]: symbol species_4839741; Reactome R-HSA-4839741; UniProt Q5JTC6 AMER1. Derived from a Reactome CandidateSet. A list of entities, one or more of which might perform the given function
- PP2A [cytosol] [cytosol]: symbol species_196206; Reactome R-HSA-196206; UniProt Q16537 PPP2R5E; UniProt P67775 PPP2CA; UniProt Q14738 PPP2R5D; UniProt P62714 PPP2CB; UniProt Q15173 PPP2R5B; UniProt Q15172 PPP2R5A; UniProt P30153 PPP2R1A. Derived from a Reactome Complex. Here is Reactomes nested structure for this complex: (Q16537, P67775, Q14738, P62714, Q15173, Q15172, P30153, P30154, Q13362). Reactome uses a nested structure for complexes, which cannot be fully represented in SBML Level 3 Version 1 core
- KRM1/2 [plasma membrane] [plasma membrane]: symbol species_3769333; Reactome R-HSA-3769333; UniProt Q96MU8 KREMEN1; UniProt Q8NCW0 KREMEN2; Reactome R-MMU-3769333; Reactome R-RNO-3769333; Reactome R-CFA-3769333; Reactome R-BTA-3769333; Reactome R-SSC-3769333. Derived from a Reactome CandidateSet. A list of entities, one or more of which might perform the given function
- APC polyubiquitination mutants [cytosol] [cytosol]: symbol species_5246650; Reactome R-HSA-5246650; UniProt P25054 APC. Derived from a Reactome DefinedSet. This is a list of alternative entities, any of which can perform the given function
- pS45-CTNNB1 T41 mutants:Axin:GSK3:CK1alpha:APC:PP2A:AMER1 complex [cytosol] [cytosol]: symbol species_4839613; Reactome R-HSA-4839613; UniProt P48729 CSNK1A1; UniProt Q14738 PPP2R5D; UniProt P25054 APC; UniProt Q5JTC6 AMER1; UniProt P30153 PPP2R1A; UniProt P30154 PPP2R1B; UniProt Q13362 PPP2R5C. Derived from a Reactome Complex. Here is Reactomes nested structure for this complex: (P48729, Q14738, P25054, Q5JTC6, P30153, P30154, Q13362, Q16537, P67775, P62714, Q15173, Q15172, O15169, 3xP35222, P49841). Reactome uses a nested structure for complexes, which cannot be fully represented in SBML Level 3 Version 1 core
- CTNNB1 S45 mutants:AXIN:GSK3:CK1alpha:APC:PP2A:AMER1 complex [cytosol] [cytosol]: symbol species_4827387; Reactome R-HSA-4827387; UniProt P48729 CSNK1A1; UniProt Q14738 PPP2R5D; UniProt P25054 APC; UniProt Q5JTC6 AMER1; UniProt P30153 PPP2R1A; UniProt P30154 PPP2R1B; UniProt Q13362 PPP2R5C. Derived from a Reactome Complex. Here is Reactomes nested structure for this complex: (P48729, Q14738, P25054, Q5JTC6, P30153, P30154, Q13362, Q16537, P67775, P62714, Q15173, Q15172, O15169, 6xP35222, P49841). Reactome uses a nested structure for complexes, which cannot be fully represented in SBML Level 3 Version 1 core
- AXIN1 [cytosol] [cytosol]: symbol species_195249; UniProt O15169 AXIN1; Reactome R-HSA-195249; Reactome R-MMU-195249; Reactome R-RNO-195249; Reactome R-CFA-195249; Reactome R-BTA-195249; Reactome R-SSC-195249; Reactome R-DRE-195249. Derived from a Reactome EntityWithAccessionedSequence. This is a protein
- AMER1 [cytosol] [cytosol]: symbol species_1504189; UniProt Q5JTC6 AMER1; Reactome R-HSA-1504189; Reactome R-MMU-1504189; Reactome R-RNO-1504189; Reactome R-CFA-1504189; Reactome R-BTA-1504189; Reactome R-SSC-1504189; Reactome R-GGA-1504189. Derived from a Reactome EntityWithAccessionedSequence. This is a protein
- CTBPs [nucleoplasm] [nucleoplasm]: symbol species_5333992; Reactome R-HSA-5333992; UniProt P56545 CTBP2; UniProt Q13363 CTBP1; Reactome R-MMU-5333992; Reactome R-RNO-5333992; Reactome R-CFA-5333992; Reactome R-BTA-5333992; Reactome R-SSC-5333992. Derived from a Reactome CandidateSet. A list of entities, one or more of which might perform the given function
- pS45-beta-catenin:p-Axin:GSK3 del304-316:CK1alpha:APC:PP2A:AMER1 complex [cytosol] [cytosol]: symbol species_5339712; Reactome R-HSA-5339712; UniProt P48729 CSNK1A1; UniProt Q14738 PPP2R5D; UniProt P25054 APC; UniProt Q5JTC6 AMER1; UniProt P30153 PPP2R1A; UniProt P30154 PPP2R1B; UniProt Q13362 PPP2R5C. Derived from a Reactome Complex. Here is Reactomes nested structure for this complex: (P48729, Q14738, P25054, Q5JTC6, P30153, P30154, Q13362, Q16537, P67775, P62714, Q15173, Q15172, O15169, P35222, P49841). Reactome uses a nested structure for complexes, which cannot be fully represented in SBML Level 3 Version 1 core
- XAV939 [cytosol] [cytosol]: symbol species_5262604; PubChem 2726824; Reactome R-ALL-5262604. Derived from a Reactome ChemicalDrug. A drug
- pT41,S45-CTNNB1 S37 mutants:Axin:GSK3:CK1alpha:APC:PP2A:AMER1 complex [cytosol] [cytosol]: symbol species_4839622; Reactome R-HSA-4839622; UniProt P48729 CSNK1A1; UniProt Q14738 PPP2R5D; UniProt P25054 APC; UniProt Q5JTC6 AMER1; UniProt P30153 PPP2R1A; UniProt P30154 PPP2R1B; UniProt Q13362 PPP2R5C. Derived from a Reactome Complex. Here is Reactomes nested structure for this complex: (P48729, Q14738, P25054, Q5JTC6, P30153, P30154, Q13362, Q16537, P67775, P62714, Q15173, Q15172, O15169, 5xP35222, P49841). Reactome uses a nested structure for complexes, which cannot be fully represented in SBML Level 3 Version 1 core
- TNKS1/2:XAV939 [cytosol] [cytosol]: symbol species_5262603; Reactome R-HSA-5262603; UniProt O95271 TNKS; PubChem 2726824; UniProt Q9H2K2 TNKS2. Derived from a Reactome Complex. Here is Reactomes nested structure for this complex: (O95271, 2726824, Q9H2K2). Reactome uses a nested structure for complexes, which cannot be fully represented in SBML Level 3 Version 1 core
- TCF7L2 mutants [nucleoplasm] [nucleoplasm]: symbol species_5339697; Reactome R-HSA-5339697; UniProt Q9NQB0 TCF7L2. Derived from a Reactome CandidateSet. A list of entities, one or more of which might perform the given function
- PORCN:LGK974 [endoplasmic reticulum membrane] [endoplasmic reticulum membrane]: symbol species_5340557; Reactome R-HSA-5340557; UniProt Q9H237 PORCN. Derived from a Reactome Complex. Here is Reactomes nested structure for this complex: (Q9H237, 11167). Reactome uses a nested structure for complexes, which cannot be fully represented in SBML Level 3 Version 1 core
- N4GlycoAsn-PalmS-WNT3A:FZD:LRP5/6 [plasma membrane] [plasma membrane]: symbol species_4641176; Reactome R-HSA-4641176; UniProt Q13467 FZD5; UniProt O75197 LRP5; UniProt P56704 WNT3A; UniProt O60353 FZD6; UniProt Q9ULV1 FZD4; UniProt Q9H461 FZD8; UniProt O75581 LRP6. Derived from a Reactome Complex. Here is Reactomes nested structure for this complex: (Q13467, O75197, P56704, O60353, Q9ULV1, Q9H461, O75581). Reactome uses a nested structure for complexes, which cannot be fully represented in SBML Level 3 Version 1 core
- CSNK1A1 [cytosol] [cytosol]: symbol species_195263; UniProt P48729 CSNK1A1; Reactome R-HSA-195263; Reactome R-MMU-195263; Reactome R-RNO-195263; Reactome R-CFA-195263; Reactome R-BTA-195263; Reactome R-SSC-195263; Reactome R-DRE-195263. Derived from a Reactome EntityWithAccessionedSequence. This is a protein
- GSK3B [cytosol] [cytosol]: symbol species_2997551; UniProt P49841 GSK3B; Reactome R-HSA-2997551; Reactome R-MMU-2997551; Reactome R-RNO-198619; Reactome R-CFA-2997551; Reactome R-BTA-2997551; Reactome R-SSC-2997551; Reactome R-DRE-2997551. Derived from a Reactome EntityWithAccessionedSequence. This is a protein
- LRP5 D666_L809del [plasma membrane] [plasma membrane]: symbol species_5339694; UniProt O75197 LRP5; Reactome R-HSA-5339694. Derived from a Reactome EntityWithAccessionedSequence. This is a protein
- TNKS1/2 [cytosol] [cytosol]: symbol species_3640826; Reactome R-HSA-3640826; UniProt O95271 TNKS; UniProt Q9H2K2 TNKS2; Reactome R-MMU-3640826; Reactome R-RNO-3640826; Reactome R-CFA-3640826; Reactome R-BTA-3640826; Reactome R-SSC-3640825. Derived from a Reactome DefinedSet. This is a list of alternative entities, any of which can perform the given function
- K63polyUb-APC [cytosol] [cytosol]: symbol species_5246690; UniProt P25054 APC; Reactome R-HSA-5246690; Reactome R-MMU-5246690; Reactome R-RNO-5246690; Reactome R-CFA-5246690; Reactome R-BTA-5246690; Reactome R-SSC-5246690; Reactome R-XTR-5246690. Derived from a Reactome EntityWithAccessionedSequence. This is a protein
- RNF43 mutants [plasma membrane] [plasma membrane]: symbol species_5340583; Reactome R-HSA-5340583; UniProt Q68DV7 RNF43. Derived from a Reactome CandidateSet. A list of entities, one or more of which might perform the given function
- ATP [cytosol] [cytosol]: symbol species_113592; CHEBI:30616; Reactome R-ALL-113592. Derived from a Reactome SimpleEntity. This is a small compound
- pS37,T41,S45-CTNNB1 S33 mutants:Axin:GSK3:CK1alpha:APC:PP2A:AMER1 complex [cytosol] [cytosol]: symbol species_4839632; Reactome R-HSA-4839632; UniProt P48729 CSNK1A1; UniProt Q14738 PPP2R5D; UniProt P25054 APC; UniProt Q5JTC6 AMER1; UniProt P30153 PPP2R1A; UniProt P30154 PPP2R1B; UniProt Q13362 PPP2R5C. Derived from a Reactome Complex. Here is Reactomes nested structure for this complex: (P48729, Q14738, P25054, Q5JTC6, P30153, P30154, Q13362, Q16537, P67775, P62714, Q15173, Q15172, O15169, 6xP35222, P49841). Reactome uses a nested structure for complexes, which cannot be fully represented in SBML Level 3 Version 1 core
- DKK [extracellular region] [extracellular region]: symbol species_3769325; Reactome R-HSA-3769325; UniProt Q9UBT3 DKK4; UniProt Q9UBU2 DKK2; UniProt O94907 DKK1; Reactome R-MMU-3769325; Reactome R-RNO-3769325; Reactome R-CFA-3769325; Reactome R-BTA-3769325. Derived from a Reactome CandidateSet. A list of entities, one or more of which might perform the given function
- defective AXIN1 gene [nucleoplasm] [nucleoplasm]: symbol species_5251553; Reactome R-HSA-5251553. Derived from a Reactome EntityWithAccessionedSequence. This is a protein
- truncation and missense AXIN mutants [cytosol] [cytosol]: symbol species_4839738; Reactome R-HSA-4839738; UniProt O15169 AXIN1. Derived from a Reactome CandidateSet. A list of entities, one or more of which might perform the given function
- defective AMER1 gene [nucleoplasm] [nucleoplasm]: symbol species_5251547; Reactome R-HSA-5251547. Derived from a Reactome EntityWithAccessionedSequence. This is a protein
- APC truncation mutants [cytosol] [cytosol]: symbol species_4791256; Reactome R-HSA-4791256; UniProt P25054 APC. Derived from a Reactome CandidateSet. A list of entities, one or more of which might perform the given function

Reactions
1. Truncated AMER1 mutants destabilize the destruction complex: K63polyUb-APC [cytosol] [cytosol] + truncated AMER1 mutants [cytosol] [cytosol] + PP2A [cytosol] [cytosol] + AXIN1 [cytosol] [cytosol] + GSK3B [cytosol] [cytosol] + CSNK1A1 [cytosol] [cytosol] => (nothing)
   Reactome R-HSA-4839746, DOID:162, DOID:2154, DOID:263, PMID 19760609, PMID 17510365, PMID 18311776, PMID 21248786
   AMER1/WTX is a known component of the destruction complex and interacts directly with beta-catenin through the C-terminal half (Major et al, 2007). siRNA depletion of AMER1 in mammalian cells stabilizes cellular beta-catenin levels and increases the expression of a beta-catenin-dependent reporter gene, suggesting that AMER1 is a tumor suppressor gene (Major et al, 2007; reviewed in Huff, 2011). Consistent with this, nonsense and missense mutations that truncate AMER1 and result in loss of the beta-catenin binding region have been identified in Wilms tumor, a pediatric kidney cancer (Ruteshouser et al, 2008; Wegert et al, 2009).
2. CTNNB1 T41 mutants aren't phosphorylated by GSK3beta: ATP [cytosol] [cytosol] + pS45-CTNNB1 T41 mutants:Axin:GSK3:CK1alpha:APC:PP2A:AMER1 complex [cytosol] [cytosol] => (nothing)
   Reactome R-HSA-4839638, DOID:162, PMID 12439748, PMID 12101426, PMID 10921899, PMID 22438566, PMID 23256519
   T41 mutations of beta-catenin interfere with GSK3 phosphorylation and result in stabilization and nuclear accumulation of the protein (Moreno-Bueno et al, 2002; Taniguchi et al, 2002; reviewed in Polakis, 2012). T41 mutations have been identified in cancers of the liver and brain, as well as in the pituitary, endometrium, large intestine and skin, among others (reviewed in Polakis, 2000; Saito-Diaz et al, 2013).
3. CTNNB1 S45 mutants aren't phosphorylated by CK1alpha: ATP [cytosol] [cytosol] + CTNNB1 S45 mutants:AXIN:GSK3:CK1alpha:APC:PP2A:AMER1 complex [cytosol] [cytosol] => (nothing)
   Reactome R-HSA-4827388, DOID:162, PMID 12000790, PMID 9065402, PMID 11375957, PMID 12474228, PMID 10921899, PMID 10487827
   Missense or deletion mutations at Ser45 abolish the CK1alpha phosphorylation site of beta-catenin, which, via its critical role in providing a priming site for GSK3 phosphorylation of three other residues, prevents its ubiquitin-mediated degradation (Morin et al, 1997; Amit et al, 2002). S45 mutant forms of beta-catenin show enhanced nuclear localization, supershift TCF-DNA complexes in vitro and support enhanced transcriptional activity as assessed by reporter assay (Morin et al, 1997; Koesters et al, 2003; Laurent-Puig et al, 2003). Nuclear accumulation of mutant beta-catenin is also associated with increased cell proliferation (Nhieu et al, 1999). S45 gain-of-function mutants of beta-catenin have been identified in colorectal and hepatocellular carcinomas, soft tissue cancer and Wilms T
4. XAV939 binds tankyrase to stabilize axin and inhibit WNT signaling: TNKS1/2 [cytosol] [cytosol] + XAV939 [cytosol] [cytosol] => TNKS1/2:XAV939 [cytosol] [cytosol]
   Reactome R-HSA-5262606, DOID:162, PMID 19759537
   XAV939 binds to the catalytic sites of tankyrase 1 and 2 and inhibits the ADP-ribosylation of AXIN1 and 2. Treatment of cells with XAV939 significantly increases the protein, but not the mRNA levels of AXIN1 and 2 and supports a strong increase in the level of GSK3beta-AXIN complexes. These cells also show increased phosphorylation of beta-catenin, decreased beta-catenin protein levels and a corresponding decrease in beta-catenin dependent transcription. Treatment of DLD-1 cells with XAV939 has also been shown to inhibit proliferation (Huang et al, 2009). XAV939 has not been tested in a clinical setting.
5. TFC7L2 mutants don't bind CTBP: CTBPs [nucleoplasm] [nucleoplasm] + TCF7L2 mutants [nucleoplasm] [nucleoplasm] => (nothing)
   Reactome R-HSA-5334052, DOID:9256, PMID 16547505, PMID 10919662, PMID 10597289, PMID 10485457, PMID 18621708
   TCF7L2 is subject to frameshift and missense mutations in gastric and colorectal cancers that abolish the CTBP binding domain (Duval et al, 1999a; Duval et al, 1999b; Duval et al, 2000; Tang et al, 2008). These mutant proteins fail to colocalize with CTBP and are unable to repress TCF-mediated transcription in vitro (Cuilliere-Dartigues et al, 2006).
6. Misspliced GSK3beta mutants stabilize beta-catenin levels: pS45-beta-catenin:p-Axin:GSK3 del304-316:CK1alpha:APC:PP2A:AMER1 complex [cytosol] [cytosol] => (nothing)
   Reactome R-HSA-5339713, DOID:8552, PMID 19237556, PMID 15306667
   GSK3beta mRNA is subject to aberrant splicing in stem cells in chronic myeloid leukemia. Missplicing leads to in-frame deletion of exons 8 and 9 which encode the FRAT and AXIN binding domains of the protein (Jamieson et al, 2008; Abrahamsson et al, 2009). Cells expressing the mutant GSK3beta have elevated levels of nuclear beta-catenin and high levels of TCF-dependent reporter activity (Jamieson et al, 2008; Abrahamsson et al, 2009). Although it is possible that the defect in the ability of mutant GSK3beta to promote beta-catenin degradation arises from an inability to bind to AXIN and form a functional degradation complex, this has not been formally demonstrated.
7. AXIN mutants destabilize the destruction complex: K63polyUb-APC [cytosol] [cytosol] + PP2A [cytosol] [cytosol] + AMER1 [cytosol] [cytosol] + GSK3B [cytosol] [cytosol] + CSNK1A1 [cytosol] [cytosol] + truncation and missense AXIN mutants [cytosol] [cytosol] => (nothing)
   Reactome R-HSA-4839734, DOID:162, DOID:684, PMID 15735151, PMID 10700176, PMID 12101426, PMID 10862053, PMID 11746989
   Alterations in AXIN1 have been detected in a number of different cancers including liver and colorectal cancer and medullablastoma, among others (reviewed in Salahshor and Woodgett, 2005). Missense and nonsense mutations that disrupt or remove protein-protein interaction domains are common, and AXIN variants in cancers tend to disrupt the formation of a functional destruction complex (Satoh et al, 2000; Taniguchi et al, 2002; Webster et al, 2000; Shimizu et al, 2002).
8. CTNNB1 S37 mutants aren't phosphorylated by GSK3beta: ATP [cytosol] [cytosol] + pT41,S45-CTNNB1 S37 mutants:Axin:GSK3:CK1alpha:APC:PP2A:AMER1 complex [cytosol] [cytosol] => (nothing)
   Reactome R-HSA-4839635, DOID:162, PMID 12067995, PMID 10487827, PMID 10921899
   S37 mutations of beta-catenin interfere with GSK3 phosphorylation and stabilize the protein, resulting in enhanced WNT pathway signaling (Nhieu et al, 1999; Clements et al, 2002; reviewed in Polakis, 2000). S37 mutations have been identified in cancers of the brain, liver, ovary and large intestine, among others (reviewed in Polakis, 2000).
9. APC truncation mutants have impaired AXIN binding: PP2A [cytosol] [cytosol] + AMER1 [cytosol] [cytosol] + AXIN1 [cytosol] [cytosol] + GSK3B [cytosol] [cytosol] + CSNK1A1 [cytosol] [cytosol] + APC truncation mutants [cytosol] [cytosol] => (nothing)
   Reactome R-HSA-4791278, DOID:162, DOID:9256, PMID 8757136, PMID 9556553, PMID 9601641, PMID 8259518, PMID 8638126, PMID 8259519
   The tumor suppressor APC is a central component of the destruction complex that makes direct, functionally important contacts with a number of other destruction complex members, including AXIN, beta-catenin and GSK3 (Behrens et al, 1998; Kishida et al, 1998; Hart et al, 1998; Rubinfeld et al, 1993; Su et al, 1993; Rubinfeld et al, 1996). These protein-protein interactions are critical to APC's role in promoting the proteasome-mediated degradation of beta-catenin, and are abrogated by APC truncations that are common in the vast majority of colorectal cancers (reviewed in Saito-Diaz et al, 2013; Polakis, 2000; Polakis, 2012). Cancer cells with expressing truncated forms of APC have high levels of free beta-catenin and aberrant WNT target gene expression (Morin et al, 1997; Shih et al, 2000;
10. misspliced mutants of LRP5 support enhanced beta-catenin-dependent signaling: KRM1/2 [plasma membrane] [plasma membrane] + DKK [extracellular region] [extracellular region] + LRP5 D666_L809del [plasma membrane] [plasma membrane] => (nothing)
   Reactome R-HSA-5339711, DOID:162, DOID:1612, DOID:1540, PMID 17047023, PMID 18044981, PMID 19158955
   Frequent expression of an internally deleted LRP5 has been identified in parathyroid and breast cancers. Expression of the internally deleted LRP5 protein results in elevated levels of the active, unphosphorylated beta-catenin, enhanced expression of the both WNT-dependent reporter genes and the endogenous WNT-target gene MYC, and is required for cellular proliferation (Bjorklund et al, 2007a, b; Bjorklund et al, 2009). The in-frame internal deletion, which removes residues 666-809, arises through the aberrant use of cryptic splice sites in imperfect direct repeat sequences in exons 9 and 11 (Bjorklund et al, 2007b). This region has been shown to contain residues required for inhibition of beta-catenin activity by the negative regulator DKK1; consistent with this, expression of LRP5del666-
11. CTNNB1 S33 mutants aren't phosphorylated by GSK3beta: ATP [cytosol] [cytosol] + pS37,T41,S45-CTNNB1 S33 mutants:Axin:GSK3:CK1alpha:APC:PP2A:AMER1 complex [cytosol] [cytosol] => (nothing)
   Reactome R-HSA-4839634, DOID:162, PMID 18757411, PMID 12067995, PMID 10921899, PMID 10487827
   S33 mutations of beta-catenin interfere with GSK3 phosphorylation and result in stabilization and nuclear localization of the protein and enhanced WNT signaling (Groen et al, 2008; Nhieu et al, 1999; Clements et al, 2002; reviewed in Polakis, 2000). S33 mutations have been identified in cancers of the central nervous system, liver, endometrium and stomach, among others (reviewed in Polakis, 2000).
12. APC truncation mutants are not K63 polyubiquitinated: APC polyubiquitination mutants [cytosol] [cytosol] => (nothing)
   Reactome R-HSA-5246696, DOID:9256, PMID 22761442
   APC is K63 polyubiquitinated in the absence of WNT signal and this modification correlates with AXIN binding. Depletion of AXIN or beta-catenin by RNAi abrogates APC polyubiquitination, as does inhibition of GSK3 kinase activity, suggesting that polyubiquitination depends on the assembly of a functional destruction complex. WNT3A pathway activation promotes a loss of APC-AXIN interaction concurrent with loss of APC polyubiquitination (Tran and Polakis, 2012).Polyubiquitination of APC is lost in a number of human cancer cell lines that express truncated forms of APC and which show hyperactivation of the WNT signaling pathway (Tran and Polakis, 2012). The loss of APC polyubiquitination in these lines may reflect the fact that the APC mutants are compromised in their ability to interact with
13. Deletions in the AXIN1 gene prevent expression of AXIN1 protein: defective AXIN1 gene [nucleoplasm] [nucleoplasm] => (nothing)
   Reactome R-HSA-5251562, DOID:684, PMID 10700176
   The SNU475 and Alexander hepatocellular carcinoma cells lines carries genomic deletions in the AXIN1 gene, and AXIN1 transcript is not detectable by RT-PCR in the SNU475 line. Both SNU475 and Alexander cells show enhanced nuclear localization of beta-catenin compared to WT cells and increased transcriptional activity as assessed by a TCF-dependent reporter gene, indicating aberrant activation of WNT signaling in the absence of functional AXIN1 protein (Satoh et al, 2000).
14. RNF43 frameshift mutants show enhanced WNT siganling: RNF43 mutants [plasma membrane] [plasma membrane] + N4GlycoAsn-PalmS-WNT3A:FZD:LRP5/6 [plasma membrane] [plasma membrane] => (nothing)
   Reactome R-HSA-5340587, DOID:1793, PMID 23847203, PMID 22895187, PMID 17086209, PMID 22575959, PMID 20495530, PMID 15492824
   Frameshift and missense mutations have been identified in the E3 ubiquitin ligase RNF43 in pancreatic and colorectal cancers, and these trucated, loss of function proteins are believed to be inactive (Ivanov et al, 2007; Koo et al, 2012; Jiang et al, 2013). In wild type cells, RNF43 and the related ZNRF3 protein play a role in down-regulating WNT signaling by ubiquitinating the FZD receptors and promoting their internalization; RNF43 and ZNRF3 are also WNT-target genes, establishing a negative feedback loop (Hao et al, 2012; Mukai et al, 2010; Yagyu et al, 2004; van der Flier et al, 2007). Cells depleted of RNF43 or expressing an oncogenic frameshift mutant are dependent upon stimulation by secreted WNT ligand for their proliferation. Consistent with this, treatment with the Porcupine inhi
15. Deletions of the AMER1 gene prevent expression of AMER1 protein: defective AMER1 gene [nucleoplasm] [nucleoplasm] => (nothing)
   Reactome R-HSA-5251559, DOID:2154, DOID:263, PMID 18311776, PMID 17204608, PMID 17510365, PMID 21248786, PMID 19760609
   Genomic deletions of the entire AMER1/WTX gene occur in about 12% of Wilms tumors, a pediatric kidney cancer. Nonsense and missense mutations have also been identified (Ruteshouser et al, 2008; Wegert et al, 2009). AMER1 is a known component of the destruction complex and interacts directly with beta-catenin through the C-terminal half (Major et al, 2007). siRNA depletion of AMER1 in mammalian cells stabilizes cellular beta-catenin levels and increases the expression of a beta-catenin-dependent reporter gene, suggesting that AMER1 is a tumor suppressor gene (Major et al, 2007; reviewed in Huff, 2011).
16. PORCN-inhibitor LGK974 prevents WNT ligand palmitoyltation and secretion: LGK974 [endoplasmic reticulum lumen] [endoplasmic reticulum lumen] + PORCN [endoplasmic reticulum membrane] [endoplasmic reticulum membrane] => PORCN:LGK974 [endoplasmic reticulum membrane] [endoplasmic reticulum membrane]
   Reactome R-HSA-5340560, DOID:162, PMID 8262072, PMID 8985181, PMID 10694878, PMID 19619488, PMID 17141155, PMID 22653731
   Porcupine (PORCN) is an O-acyl-transferase that catalyzes the palmitoleoylation of WNT ligands at the conserved S209 (van den Heuvel et al, 1993; Kadowaki et al, 1996; Hofmann, 2000). This lipid modification is required for the trafficking of WNT ligands from the ER to the cell surface, and is also required for binding to the FZD receptors. In the absence of PORCN, WNT ligand accumulates in the ER and WNT signaling is abrogated (reviewed in MacDonald et al, 2009; Takada et al, 2006; Janda et al, 2012; Herr and Basler, 2012; Ching et al, 2008). PORCN is required for activity of all human WNT ligands (Proffitt et al, 2012; Najdi et al, 2012).LGK974 is a small molecule inhibitor of PORCN that was identified in a screen for compounds that block WNT secretion (Liu et al, 2013). LGK974 potently